SynGO synapse annotation of Wasf3
Organism: Mus musculus
Type: Gene Ontology causal activity model
Rationale: Endogenous and over-expression of WASF3 (WAVE3) localise in dendritic spines and protrusions in primary hippocampal cultures (11-14DIV).. Experimental description: 30/8/2017 Pim - Species of the cultured neurons is not mentioned in the paper. - Overexpressed protein were of mouse origin: "Mouse brain was used to prepare cDNA from which WAVE1, WAVE3, and Nck1, were cloned"

Annotated activities:
1. activity of Wasf3 [cell-based assay, confocal microscopy, immunodetection assay, over expression analysis: PMID 16190876]
   occurs in: postsynapse (part of hippocampal formation) [PMID 16190876]

Gene products: Wasf3